QPCTL (Homo sapiens): relations recorded in Comparative Toxicogenomics Database
Gene-to-gene relations here were derived automatically, often by joining two papers through a shared chemical. They need not mean that one gene acts on the other.

QPCTL has its expression controlled by PPARA [PMID 19710929].
QPCTL is affected by 2-palmitoylglycerol [PMID 37199045]; N(alpha)-methyl-L-tryptophan [PMID 31054353]; Resveratrol [PMID 23557933]; diazinon [PMID 22964155]; doxorubicin [PMID 29803840]; pirinixic acid [PMID 19710929]; sunitinib [PMID 31533062].